Organism: Pseudomonas aeruginosa PAO1
Location: Unknown
General function: movement of cell or subcellular component
Specific function: protein binding, peptidoglycan binding

Gene Ontology
Component: membrane; type II protein secretion system complex; type IV pilus
Function: protein binding; peptidoglycan binding
Process: movement of cell or subcellular component

Protein: Motility protein FimV motility protein FimV (fimV, PA3115)